Relations of Homo sapiens MIR668 in Comparative Toxicogenomics Database, through Pathway Commons
Gene-to-gene relations here were derived automatically, often by joining two papers through a shared chemical. They need not mean that one gene acts on the other.

MIR668 controls expression of DIO3 [PMID 34166751].
MIR668 is affected by Radon [PMID 23294299]; decabromodiphenyl ether [PMID 34166751]; methylisothiazolinone [PMID 31629900]; oligonucleotide [PMID 34166751].